Relations of Homo sapiens GOLGA6L2 in Comparative Toxicogenomics Database, through Pathway Commons

GOLGA6L2 is affected by methylmercury chloride [PMID 28001369]; silicon dioxide [PMID 23806026].